afrormosin conjugates interconversion

Organisms with evidence: not recorded in this copy
Source: MetaCyc

Identifier: PWY-5926
Pathway class: Isoflavonoid Biosynthesis; Metabolite Interconversion
Expected taxonomic range: Embryophyta
Expected taxonomic range: Embryophyta

Steps:
1. UDP-α-D-glucose + afrormosin => H+ + afrormosin-7-O-glucoside + UDP (EC 2.4.1.-; RXN-9437)
   no enzyme is linked to this step in the database
   follows step 2
2. afrormosin-7-O-glucoside + H2O => afrormosin + D-glucopyranose (RXN-9439)
   no enzyme is linked to this step in the database
3. H+ + afrormosin-7-O-glucoside + malonate => afrormosin-7-O-glucoside-6''-O-malonate + H2O (RXN-9438)
   no enzyme is linked to this step in the database
   follows step 1
